A biosynthetic gene cluster
Organism: uncultured bacterium AB1650 (NCBI taxon 1047164)
Biosynthetic class: other ('Alkaloid')
Locus: JF439215.1, positions 2570-22587. Evidence linking the locus to the compound: Heterologous expression; Gene expression correlated with compound production
Annotation: completeness complete, quality questionable.

Genes, in cluster order
- abeM2 (AEF32089.1): N-methyltransferase
- abeX1 (AEF32090.1): monooxygenase. predicted role: biosynthetic, additional; domains DAO
- abeM1 (AEF32091.1): N-methyltransferase. predicted role: biosynthetic, additional; domain order oMT
- abeD (AEF32092.1): chromopyrrolic acid synthase. predicted role: biosynthetic; domains indsynth
- abeX2 (AEF32093.1): monooxygenase. predicted role: biosynthetic, additional
- abeM3 (AEF32094.1): O-methyltransferase. predicted role: biosynthetic, additional
- abeH (AEF32095.1): tryptophan 5-halogenase. predicted role: biosynthetic, additional; domains Trp_halogenase, DAO
- abeT (AEF32096.1): putative cation/H+ antiporter. predicted role: transport
- abeF (AEF32097.1): putative flavin reductase. predicted role: biosynthetic, additional
- abeY (AEF32098.1): putative alpha/beta hydrolase. predicted role: biosynthetic, additional; domains Abhydrolase_6
- abeO (AEF32099.1): tryptophan oxidase
- abeC (AEF32100.1): RebC-like monooxygenase. predicted role: biosynthetic, additional
- abeP (AEF32101.1): RebP-like cytochrome P450. predicted role: biosynthetic, additional; domains p450
- abeR (AEF32102.1): LuxR-like transcription regulator. predicted role: regulatory

References: PMID 21542592

This cluster makes BE-54017 (MIBiG BGC0001333).

Compounds
- BE-54017: C23H18ClN3O5, 451.0935 Da; SMILES COC1=C2N(C3=CC=CC=C13)[C@]1(O)C(=O)N(C)C(=O)[C@]1(O)C1=C2N(C)C2=CC=C(Cl)C=C12; bioactivity: cytotoxic; structure evidence: NMR; Mass spectrometry; database ids npatlas:NPA05807, pubchem:66575233